Molybdopterin biosynthesis in Escherichia coli (strain SMS-3-5 / SECEC)

Class: Cofactor biosynthesis

Member: GTP 3',8-cyclase, gene moaA (EcSMS35_0804), UniProt B1LM72, EC 4.1.99.22
  GTP + AH2 + S-adenosyl-L-methionine = (8S)-3',8-cyclo-7,8-dihydroguanosine 5'-triphosphate + 5'-deoxyadenosine + L-methionine + A + H(+) [RHEA:49576]
  Cofactors: [4Fe-4S] cluster
  Function: Catalyzes the cyclization of GTP to (8S)-3',8-cyclo-7,8-dihydroguanosine 5'-triphosphate.
  Evidence for the pathway: by sequence model
Member: Cyclic pyranopterin monophosphate synthase, gene moaC (EcSMS35_0806), UniProt B1LM74, EC 4.6.1.17
  (8S)-3',8-cyclo-7,8-dihydroguanosine 5'-triphosphate = cyclic pyranopterin phosphate + diphosphate [RHEA:49580]
  Evidence for the pathway: by sequence model
